Drug: Melredableukin alfa (USAN/INN)
KEGG drug D12386

Properties
- Formula: C7772H12116N2076O2438S52
- Exact mass: 175203.3393
- Mol weight: 175311.29
- Type: Peptide
- Sequence: (Heavy chain) EVQLLESGGG LVQPGGSLRL SCAASGFTFS SYAMSWVRQA PGKGLEWVSA ISGSGGSTYY ADSVKGRFTI SRDNSKNTLY LQMNSLRAED TAVYYCAKGS GFDYWGQGTL VTVSSASTKG PSVFPLAPSS KSTSGGTAAL GCLVKDYFPE PVTVSWNSGA LTSGVHTFPA VLQSSGLYSL SSVVTVPSSS LGTQTYICNV NHKPSNTKVD KKVEPKSCDK THTCPPCPAP EAAGGPSVFL FPPKPKDTLM ISRTPEVTCV VVDVSHEDPE VKFNWYVDGV EVHNAKTKPR EEQYNSTYRV VSVLTVLHQD WLNGKEYKCK VSNKALGAPI EKTISKAKGQ PREPQVYTLP PSRDELTKNQ VSLTCLVKGF YPSDIAVEWE SNGQPENNYK TTPPVLDSDG SFFLYSKLTV DKSRWQQGNV FSCSVMHEAL HNHYTQKSLS LSPGGGGGSG GGGSGGGGSA PASSSTKKTQ LQLEHLLLDL QMILNGINNY KNPKLTRMLT FKFYMPKKAT ELKHLQCLEE ELKPLEEVLN LAQSKNFHLR PRDLISDINV IVLELKGSET TFMCEYADET ATIVEFLNRW ITFAQSIIST LT (Light chain) EIVLTQSPGT LSLSPGERAT LSCRASQSVS SSYLAWYQQK PGQAPRLLIY GASSRATGIP DRFSGSGSGT DFTLTISRLE PEDFAVYYCQ QYGSSPLTFG QGTKVEIKRT VAAPSVFIFP PSDEQLKSGT ASVVCLLNNF YPREAKVQWK VDNALQSGNS QESVTEQDSK DSTYSLSSTL TLSKADYEKH KVYACEVTHQ GLSSPVTKSF NRGEC (Disulfide bridge: H22-H96, H142-H198, H218-L215, H224-H'224, H227-H'227, H259-H319, H365-H423, H517-H564, H'22-H'96, H'142-H'198, H'218-L'215, H'259-H'319, H'365-H'423, H'517-H'564, L23-L89, L135-L195, L'23-L'89, L'135-L'195)

Efficacy
- Autoimmune disease treatment

Targets
- IL2RA (CD25)

Pathways of the targets
- Cytokine-cytokine receptor interaction (hsa04060)
- PI3K-Akt signaling pathway (hsa04151)
- JAK-STAT signaling pathway (hsa04630)

Classification
- Target-based classification of drugs > Signaling molecules and receptors > Cytokine receptors > Interleukin receptors > IL2RA (CD25)

Comment
- Treatment of autoimmune diseases

Cross-references
- CAS: 2056881-92-4
- PubChem: 497620799
